Reaction: H2O + Phenylacetylglycine <-> Glycine + 2-Phenyl acetate (SABIO-RK)

Escherichia coli: penicillin amidase (EC 3.5.1.11).
  Phenylacetylglycine + H2O => 2-Phenyl acetate + Glycine; rate law Michaelis-Menten; pH 7.5, 25 °C; Km(Phenylacetylglycine) 8e-05 M, kcat/Km(Phenylacetylglycine) 5.9e+05 M^-1 s^-1, kcat 47 s^-1